Possible Homo sapiens genes, matched automatically to the figure's text: TRAF2, TRAF5, TRAF6, NFATC1

Caption: Biodegradable magnesium-based implants inhibit osteoclast differentiation through multiple mechanisms. First, magnesium ions (Mg2+) promote the binding of OPG secreted by osteoblasts to RANKL during material degradation, competitively inhibiting the binding of RANK to RANKL. Second, the alkaline environment generated by the degradation of magnesium-based materials further inhibits the binding of RANK and RANKL and reduces the formation of osteoclasts. In addition, magnesium ions inhibit the activation of inflammatory factors (such as TNF-α), affect the expression of downstream signalling molecules (such as JNK, ERK, NF-κB and AP-1), reduce the expression of NFATc1 and inhibit osteoclast differentiation. Finally, magnesium ions (Mg2+) significantly inhibit calcium ion (Ca2+) influx, thereby inhibiting osteoclast differentiation by inactivating the nuclear factor κB (NF-κB) and activated T nuclear factor c1 (NFATc1) signalling pathways
Paper: Research progress on osteoclast regulation by biodegradable magnesium and its mechanism. Wangwei Zhu, et al. Regen Biomater. 2025;12(NA). PMC12092085, F4
Pathway figure: Biodegradable magnesium-based implants inhibit osteoclast differentiation through multiple mechanisms
